MNXR198147: reaction in the MetaNetX namespace

Reaction: 3-dehydro-L-gulonate 6-phosphate (MNXM1170) = L-ascorbate 6-phosphate (MNXM1371475) + H2O (WATER)
Mass and charge balanced.
Compounds:
- 3-dehydro-L-gulonate 6-phosphate (MNXM1170; chebi:58774), C6H8O10P, charge -3, SMILES O=C([O-])[C@@H](O)C(=O)[C@H](O)[C@@H](O)COP(=O)([O-])[O-]
- L-ascorbate 6-phosphate (MNXM1371475; chebi:61698), C6H6O9P, charge -3, SMILES O=C1O[C@H]([C@@H](O)COP(=O)([O-])[O-])C([O-])=C1O
- H2O (WATER; mnx:WATER), H2O, charge 0, SMILES [H]O[H]
EC numbers: 3.1.1; 3.1.1.-

The same reaction in each source database:
- KEGG R07677: L-Ascorbate 6-phosphate + H2O <=> 3-Dehydro-L-gulonate 6-phosphate
- MetaCyc RXN0-5214: L-ascorbate 6-phosphate + H2O => 3-dehydro-L-gulonate 6-phosphate
- Rhea 28803: L-ascorbate 6-phosphate + H2O = 3-dehydro-L-gulonate 6-phosphate
